EC 1.2.1.8: betaine-aldehyde dehydrogenase (BRENDA) (part 1 of 6)
Reaction: Betaine aldehyde + NAD+ + H2O = betaine + NADH + 2 H+
Class: Oxidoreductases > Acting on the aldehyde or oxo group of donors > With NAD+ or NADP+ as acceptor
Synonyms: AcBADH, ALD10, aldehyde dehydrogenase, ALDH10, ALDH10A8, ALDH10A9, AMADH, AMADH1, aminoaldehyde dehydrogenase, BADH, BADH1, BADH2, badh2-E2, badh2-E7, betaine aldehyde dehydrogenase, betaine aldehyde dehydrogenase 1, betaine aldehyde dehydrogenase 1, chloroplastic, betaine aldehyde dehydrogenase 2, betaine aldehyde dehydrogenase, chloroplastic, betaine aldehyde oxidase, betaine aldehyde: NAD(P)+ oxidoreductase, betaine aldehyde: NAD+ oxidoreductase, betaine aldehyde:NAD(P)+ oxidoreductase, betaine aldehyde:NAD+ oxidoreductase, betaine-aldehyde dehydrogenase, BetB, dehydrogenase, betaine aldehyde, JcBD1, LcBADH, More, OsALDH10-1, OsALDH10-2, OsBADH1, OsBADH2, PaBADH, PaBADH2, pkBADH, PND BADH2, SACOL2628, YdcW, ZBD1, Zoysia betaine aldehyde dehydrogenase 1
BRENDA pathways: Entner Doudoroff pathway; acetate fermentation; alanine metabolism; arginine metabolism; carnitine metabolism; degradation of pentoses; glycine betaine biosynthesis; phenylalanine metabolism; propanol degradation
KEGG pathways: Arginine and proline metabolism; Biosynthesis of secondary metabolites; Glycine, serine and threonine metabolism; Glycolysis / Gluconeogenesis; Glyoxylate and dicarboxylate metabolism; Lysine degradation; Microbial metabolism in diverse environments; Pantothenate and CoA biosynthesis; Phenylalanine metabolism; Pyruvate metabolism; beta-Alanine metabolism
MetaCyc pathways: 4-nitrotoluene degradation I; D-arabinose degradation II; L-arginine degradation IX (arginine:pyruvate transaminase pathway); L-arginine degradation VIII (arginine oxidase pathway); L-carnitine biosynthesis; L-phenylalanine degradation II (anaerobic); L-phenylalanine degradation IV (mammalian, via side chain); beta-alanine biosynthesis I; beta-alanine biosynthesis IV; choline degradation I; choline degradation IV; cytosolic NADPH production (yeast); dimethylsulfoniopropanoate biosynthesis I (Wollastonia); dimethylsulfoniopropanoate biosynthesis II (Spartina); ethanol degradation II; ethanol degradation III; ethanol degradation IV; ethylene glycol degradation; glycine betaine biosynthesis I (Gram-negative bacteria); glycine betaine biosynthesis II (Gram-positive bacteria); glycine betaine biosynthesis III (plants); hypotaurine degradation; isopropylamine degradation; methylglyoxal degradation VII; phenylethanol degradation; phenylethylamine degradation I; phenylethylamine degradation II; putrescine degradation I; putrescine degradation IV; putrescine degradation V; pyruvate fermentation to acetate VIII; styrene degradation

Weretilnyk, E.A.; Hanson, A.D. Molecular cloning of a plant betaine-aldehyde dehydrogenase, an enzyme implicated in adaptation to salinity and drought (1990), Proc. Natl. Acad. Sci. USA, 87, 2745-2749.
Organisms: Spinacia oleracea
Natural substrates and products: betaine aldehyde + NAD+ + H2O -> betaine + NADH (last step in betaine synthesis, a nontoxic or protective osmolyte under saline or dry conditions)
Substrates and products: betaine aldehyde + NAD+ + H2O -> betaine + NADH
Cofactors: NAD+
Localisation: chloroplast (nuclear-encoded)
Source tissue: leaf
Post-translational modification: proteolytic modification (transit peptide may comprise only 7 or 8 residues)
Subunits: x * 54267, calculation from nucleotide sequence
Molecular weight: 54267 Da (x * 54267, calculation from nucleotide sequence)

Falkenberg, P.; Strom, A.R. Purification and characterization of osmoregulatory betaine aldehyde dehydrogenase of Escherichia coli (1990), Biochim. Biophys. Acta, 1034, 253-259.
Organisms: Escherichia coli
Protein: over-producing strain carrying the structural gene for the enzyme on the plasmid pBR322
Natural substrates and products: betaine aldehyde + NAD+ + H2O => betaine + NADH (the salt tolerance is an essential property for the enzyme participating in the cellular synthesis of an osmoprotectant)
Substrates and products: betaine aldehyde + NAD+ + H2O => betaine + NADH (highly specific for betaine aldehyde); betaine aldehyde + NADP+ + H2O -> betaine + NADPH (NAD+ is preferred over NADP+)
Cofactors: NAD+ (NAD+ is preferred over NADP+); NADP+ (NAD+ is preferred over NADP+)
Metals and ions: K+ (activation up to 0.15 M, decreases activity at higher concentrations)
Inhibitors (-): acetaldehyde (100 mM, 83% inhibition); benzaldehyde (1 mM, 51% inhibition); Betaine aldehyde (above 0.5 mM); Butyrylcholine (100 mM, 73% inhibition); choline (100 mM, 78% inhibition); ethanolamine (100 mM, 35% inhibition); glyceraldehyde (100 mM, 83% inhibition); Hg2+ (0.0001-0.0005 mM HgCl2); iodoacetamide (1 mM); iodoacetate (1 mM); isopentanal (1 mM, 84% inhibition); no substrate inhibition with NAD+; N,N-dimethylethanolamine (100 mM, 57% inhibition); N,N-dimethylglycine (1 mM, 24% inhibition); N-Methylethanolamine (100 mM, 50% inhibition); N-methylglycine (1 mM, 24% inhibition); NADP+ (substrate inhibition above 10 mM); PCMB (0.0001-0.0005 mM); phenylacetaldehyde (1 mM, 54% inhibition); tetramethylammonium hydroxide (100 mM, 57% inhibition); trimethylacetaldehyde (100 mM, 89% inhibition); ZnCl2 (0.0001-0.0005 mM)
Ki: 0.1 mM for isopentanal; 0.53 mM for phenylacetaldehyde; 0.7 mM for benzaladehyde; 4.5 mM for trimethylacetaldehyde; 5.7 mM for acetaldehyde; 7.4 mM for glyceraldehyde; 11 mM for choline; 14 mM for Butyrylcholine; 26 mM for tetramethylammonium hydroxide; 27 mM for N,N-dimethylethanolamine; 40 mM for N-Methylethanolamine; 78 mM for ethanolamine; 130 mM for N,N-dimethylglycine; 130 mM for N-methylglycine
KM: 0.099 mM for NAD+; 0.16 mM for Betaine aldehyde; 0.4 mM for NADP+
Specific activity: 38 µmol/min/mg
Subunits: tetramer (4 * 55000, SDS-PAGE)
Molecular weight: 55000 Da (4 * 55000, SDS-PAGE); 232000 Da (gel filtration)
pH optimum: 7.5-9.5
Stability: salt-tolerant enzyme retains 50% of its initial activity at 1.2 M K+
Storage: -80°C, frozen in presence of 10 mM dithiothreitol, stable for several months without appreciable loss of activity

Weretilnyk, E.A.; Bednarek, S.; McCue, K.F.; Rhodes, D.; Hanson, A.D. Comparative biochemical and immunological studies of the glycine betaine synthesis pathway in diverse families of dicotyledons (1989), Planta, 178, 342-352.
Organisms: Amaranthus caudatus, Convolvulus arvensis, Helianthus annuus, Lycium ferocissimum, Portulaca oleracea, Solanum lycopersicum, Spinacia oleracea
Natural substrates and products: betaine aldehyde + NAD+ + H2O -> betaine + NADH (synthesis of betaine) [Spinacia oleracea, Solanum lycopersicum, Helianthus annuus, Portulaca oleracea, Amaranthus caudatus, Convolvulus arvensis, Lycium ferocissimum]
Substrates and products: betaine aldehyde + NAD+ + H2O -> betaine + NADH [Spinacia oleracea, Solanum lycopersicum, Helianthus annuus, Portulaca oleracea, Amaranthus caudatus, Convolvulus arvensis, Lycium ferocissimum]
Cofactors: NAD+ [Spinacia oleracea, Solanum lycopersicum, Helianthus annuus, Portulaca oleracea, Amaranthus caudatus, Convolvulus arvensis, Lycium ferocissimum]
KM: 0.019 mM for NAD+ (wild-type enzyme, reaction with betaine aldehyde) [Spinacia oleracea]
Source tissue: leaf [Spinacia oleracea, Solanum lycopersicum, Helianthus annuus, Portulaca oleracea, Amaranthus caudatus, Convolvulus arvensis, Lycium ferocissimum]

Weretilnyk, E.A.; Hanson, A.D. Betaine aldehyde dehydrogenase from spinach leaves: purification, in vitro translation of the mRNA, and regulation by salinity (1989), Arch. Biochem. Biophys., 271, 56-63.
Organisms: Spinacia oleracea
Natural substrates and products: betaine aldehyde + NAD+ + H2O -> betaine + NADH (enzyme is induced several-fold by salinization); betaine aldehyde + NAD+ + H2O -> betaine + NADH (synthesis of betaine)
Substrates and products: betaine aldehyde + NAD+ + H2O -> betaine + NADH; betaine aldehyde + NADP+ + H2O -> betaine + NADPH (75% of the activity with NAD+)
Cofactors: NAD+; NADP+ (75% of the activity with NAD+)
KM: 0.02 mM for NAD+
Specific activity: 3.31 µmol/min/mg
Localisation: chloroplast
Source tissue: leaf
Post-translational modification: proteolytic modification (enzyme is synthesisized as a precursor of 1200 Da higher than the mature enzyme)
Subunits: dimer (2 * 63000, SDS-PAGE)
Molecular weight: 63000 Da (2 * 63000, SDS-PAGE); 110000 Da (gel filtration)
Storage: -80°C, less than 30% loss of activity after 18 months

Pan, S.M. Betaine aldehyde dehydrogenase in spinach (1988), Bot. Bull. Acad. Sin., 29, 255-263.
Organisms: Spinacia oleracea
Protein: 2 enzyme forms: BADG I and BADH II. BADH II comprises more than 60% of the total activity
Substrates and products: betaine aldehyde + NAD+ + H2O -> betaine + NADH; betaine aldehyde + NADP+ + H2O -> betaine + NADPH (no activity with NAD+)
Cofactors: NAD+
Inhibitors (-): NaCl (inhibitory effect increases with concentrations from 50 mM to 250 mM)
Specific activity: 0.075 µmol/min/mg (BADH I); 0.311 µmol/min/mg (BADH II)
Subunits: dimer (1 * 40000 + 1 * 64000, BADH II, SDS-PAGE)
Molecular weight: 40000 Da (1 * 40000 + 1 * 64000, BADH II, SDS-PAGE); 64000 Da (1 * 40000 + 1 * 64000, BADH II, SDS-PAGE); 98000 Da (gel filtration); 104000 Da (BADH I and BADH II, disc gradient gel electrophoresis)
pH optimum: 8.5-9 (BADH I and BADH II)
Temperature optimum: 45 °C
Purification: 2 enzyme forms: BADH I and BADH II

Smith, L.T.; Pocard, J.A.; Bernard, T.; LeRudulier, D. Osmotic control of glycine betaine biosynthesis and degradation in Rhizobium meliloti (1988), J. Bacteriol., 170, 3142-3149.
Organisms: Sinorhizobium meliloti
Natural substrates and products: betaine aldehyde + NAD+ + H2O -> betaine + NADH (enzyme is induced several-fold by salinization)
Substrates and products: betaine aldehyde + NAD+ + H2O -> betaine + NADH
Cofactors: NAD+

Andresen, P.A.; Kaasen, I.; Styrvold, O.B.; Boulnois, G.; Strom, A.R. Molecular cloning, physical mapping and expression of the bet genes governing the osmoregulatory choline-glycine betaine pathway of Escherichia coli (1988), J. Gen. Microbiol., 134, 1737-1746.
Organisms: Escherichia coli
Natural substrates and products: betaine aldehyde + NAD+ + H2O -> betaine + NADH (enzyme of the osmoregulatory choline-glycine betaine pathway)
Substrates and products: betaine aldehyde + NAD+ + H2O -> betaine + NADH
Cofactors: NAD+
Cloning: expression in Escherichia coli and Salmonella typhimurium

Arakawa, K.; Takabe, T.; Sugiyama, T.; Akazawa, T. Purification of betaine-aldehyde dehydrogenase from spinach leaves and preparation of its antibody (1987), J. Biochem., 101, 1485-1488.
Organisms: Spinacia oleracea
Natural substrates and products: betaine aldehyde + NAD+ + H2O -> betaine + NADH (synthesis of betaine)
Substrates and products: betaine aldehyde + NAD+ + H2O -> betaine + NADH; betaine aldehyde + NADP+ + H2O -> betaine + NADPH
Cofactors: NAD+; NADP+
Specific activity: 2.359 µmol/min/mg
Localisation: cytosol (a minor isoenzyme)
Source tissue: leaf
Subunits: dimer (2 * 60000, SDS-PAGE)
Molecular weight: 60000 Da (2 * 60000, SDS-PAGE); 120000 Da (gel filtration)

Weigel, P.; Weretilnyk, A.E.; Hanson, A.D. Betaine aldehyde oxidation by spinach chloroplasts (1986), Plant Physiol., 82, 753-759.
Organisms: Spinacia oleracea
Natural substrates and products: betaine aldehyde + NAD+ + H2O -> betaine + NADH (enzyme is induced several-fold by salinization)
Substrates and products: betaine aldehyde + NAD+ + H2O -> betaine + NADH
Cofactors: NAD+
Localisation: chloroplast
Source tissue: leaf

Zeisel, S.H.; Wurtman, R.J. Developmental changes in rat blood choline concentration (1981), Biochem. J., 198, 565-570.
Organisms: Rattus norvegicus
Natural substrates and products: betaine aldehyde + NAD+ + H2O -> betaine + NADH (the age-related acceleration in conversion of choline into betaine probably tends to diminish unesterified choline concentrations)
Substrates and products: betaine aldehyde + NAD+ + H2O -> betaine + NADH
Cofactors: NAD+
Source tissue: blood (activity increases between birth and 40 days of age)

Levering, P.R.; Binnema, D.J.; vanDijken, J.P.; Harder, W. Enzymatic evidence for a simultaneous operation of two one-carbon assimilation pathways during growth of Arthrobacter P1 on choline (1981), FEMS Microbiol. Lett., 12, 19-25.
Organisms: Arthrobacter sp., Arthrobacter sp. P1
Protein: P1 [Arthrobacter sp., Arthrobacter sp. P1]
Natural substrates and products: betaine aldehyde + NAD+ + H2O -> betaine + NADH (the enzyme is involved in the metabolism of choline, induced during growth on choline) [Arthrobacter sp., Arthrobacter sp. P1]
Substrates and products: betaine aldehyde + NAD+ + H2O -> betaine + NADH [Arthrobacter sp., Arthrobacter sp. P1]; betaine aldehyde + NADP+ + H2O -> betaine + NADPH [Arthrobacter sp., Arthrobacter sp. P1]
Cofactors: NAD+ [Arthrobacter sp.]; NADP+ [Arthrobacter sp.]

Pan, S.M.; Moreau, R.A.; Yu, C.; Huang, A.H.C. Betaine accumulation and betaine-aldehyde dehydrogenase in spinach leaves (1981), Plant Physiol., 67, 1105-1108.
Organisms: Kandelia candel, Spinacia oleracea
Natural substrates and products: betaine aldehyde + NAD+ + H2O -> betaine + NADH (synthesis of betaine) [Spinacia oleracea]
Substrates and products: betaine aldehyde + NAD+ + H2O -> betaine + NADH [Kandelia candel]; betaine aldehyde + NAD+ + H2O -> betaine + NADH (equilibrium of the reaction strongly favours betaine formation) [Spinacia oleracea]; betaine aldehyde + NADP+ + H2O -> betaine + NADPH (25% of the maximal activity with NAD+) [Spinacia oleracea]
Cofactors: NAD+ [Spinacia oleracea]
Activators (+): dithiothreitol (enhances activity) [Spinacia oleracea]
Inhibitors (-): NaCl (0.5 M, 50% inhibition) [Spinacia oleracea]; PCMB [Spinacia oleracea]; Pro [Spinacia oleracea]
KM: 0.00946 mM for NAD+ [Spinacia oleracea]; 0.208 mM for Betaine aldehyde [Spinacia oleracea]; 0.635 mM for NADP+ [Spinacia oleracea]
Specific activity: 0.1938 µmol/min/mg [Spinacia oleracea]
Source tissue: leaf [Spinacia oleracea, Kandelia candel]
pH optimum: 8.5 [Spinacia oleracea]
pH range: 7-9 (pH 7.0: about 40% of maximal activity, pH 9.0: about 50% of maximal activity) [Spinacia oleracea]
Purification: partial [Spinacia oleracea]

Mori, N.; Kawakami, B.; Hyakutome, K.; Tani, Y.; Yamada, H. Characterization of betaine aldehyde dehydrogenase from Cylindrocarpon didynum M-1 (1980), Agric. Biol. Chem., 44, 3015-3016.
Organisms: Cylindrocarpon didymum, Cylindrocarpon didymum M-1
Protein: M-1 [Cylindrocarpon didymum, Cylindrocarpon didymum M-1]
Reaction and mechanism: betaine aldehyde + NAD+ + H2O = betaine + NADH + 2 H+ (ping-pong mechanism) [Cylindrocarpon didymum]
Natural substrates and products: betaine aldehyde + NAD+ + H2O -> betaine + NADH (synthesis of betaine) [Cylindrocarpon didymum, Cylindrocarpon didymum M-1]
Substrates and products: betaine aldehyde + NAD+ + H2O -> betaine + NADH [Cylindrocarpon didymum, Cylindrocarpon didymum M-1]
Cofactors: NAD+ [Cylindrocarpon didymum]
Inhibitors (-): 1,10-phenanthroline [Cylindrocarpon didymum]; 2,2'-dipyridyl [Cylindrocarpon didymum]; Co2+ [Cylindrocarpon didymum]; Cu2+ [Cylindrocarpon didymum]; Hg2+ [Cylindrocarpon didymum]; iodoacetate [Cylindrocarpon didymum]; PCMB [Cylindrocarpon didymum]
KM: 0.31 mM for Betaine aldehyde [Cylindrocarpon didymum]; 0.38 mM for NAD+ [Cylindrocarpon didymum]
Specific activity: 20.5 µmol/min/mg [Cylindrocarpon didymum]
Subunits: tetramer (4 * 58000, SDS-PAGE) [Cylindrocarpon didymum]
Molecular weight: 58000 Da (4 * 58000, SDS-PAGE) [Cylindrocarpon didymum]; 220000 Da (gel filtration) [Cylindrocarpon didymum]
pH optimum: 8.5-9 [Cylindrocarpon didymum]
Stability: complete loss of activity when dialyzed against 10 mM buffer, pH 8.0, addition of 20% glycerol stabilizes [Cylindrocarpon didymum]

Nagasawa, T.; Kawabata, Y.; Tani, Y.; Ogata, K. Purification and characterization of betaine aldehyde dehydrogenase from Pseudomonas aeruginosa A-16 (1976), Agric. Biol. Chem., 40, 1743-1749.
Organisms: Pseudomonas aeruginosa, Pseudomonas aeruginosa A-16
Protein: A-16 [Pseudomonas aeruginosa, Pseudomonas aeruginosa A-16]
Natural substrates and products: betaine aldehyde + NAD+ + H2O -> betaine + NADH (inducible enzyme accumulates in the presence of choline, acetylcholine or betaine in the medium) [Pseudomonas aeruginosa, Pseudomonas aeruginosa A-16]
Substrates and products: betaine aldehyde + NAD+ + H2O => betaine + NADH (reverse reaction not detected) [Pseudomonas aeruginosa, Pseudomonas aeruginosa A-16]
Cofactors: NAD+ [Pseudomonas aeruginosa]; NADP+ [Pseudomonas aeruginosa]
Inhibitors (-): 1,10-phenanthroline (no inhibition at 1 mM) [Pseudomonas aeruginosa]; 2,2'-dipyridyl (no inhibition at 3 mM) [Pseudomonas aeruginosa]; acetaldehyde (10 mM, 69% inhibition) [Pseudomonas aeruginosa]; Acetylcholine (10 mM, 18% inhibition) [Pseudomonas aeruginosa]; AgNO3 (3 mM, 90-100% inhibition) [Pseudomonas aeruginosa]; benzyltrimethylamine iodide (10 mM, 45% inhibition) [Pseudomonas aeruginosa]; betaine (10 mM, 14% inhibition) [Pseudomonas aeruginosa]; choline (10 mM, 23% inhibition) [Pseudomonas aeruginosa]; Glutaraldehyde (10 mM, 83% inhibition) [Pseudomonas aeruginosa]; Hg2+ (3 mM HgCl2, 90-100% inhibition) [Pseudomonas aeruginosa]; iodoacetate (1 mM) [Pseudomonas aeruginosa]; Isobutanal (10 mM, 93% inhibition) [Pseudomonas aeruginosa]; n-butylaldehyde (10 mM, 96% inhibition) [Pseudomonas aeruginosa]; NH4+ [Pseudomonas aeruginosa]; PCMB (0.01 mM) [Pseudomonas aeruginosa]; tetraethylamine iodide (10 mM, 19% inhibition) [Pseudomonas aeruginosa]; tetramethylamine iodide (10 mM, 19% inhibition) [Pseudomonas aeruginosa]; tetrapropylamine iodide (10 mM, 43% inhibition) [Pseudomonas aeruginosa]; ZnCl2 (3 mM, 90-100% inhibition) [Pseudomonas aeruginosa]
KM: 0.089 mM for NADP+ [Pseudomonas aeruginosa]; 0.22 mM for NAD+ [Pseudomonas aeruginosa]; 0.38 mM for Betaine aldehyde [Pseudomonas aeruginosa]
Molecular weight: 145000 Da (gel filtration) [Pseudomonas aeruginosa]
pH optimum: 9 [Pseudomonas aeruginosa]
pH range: 7-9.5 (pH 7.0: about 25% of maximal activity, pH 9.5: about 50% of maximal activity) [Pseudomonas aeruginosa]
pH stability: 4.5 (15 h, 80% loss of activity) [Pseudomonas aeruginosa]; 5-7.5 (15 h, stable) [Pseudomonas aeruginosa]; 8 (15 h, 60% loss of activity) [Pseudomonas aeruginosa]
Thermal stability: 40 °C (pH 7.4, 0.01% 2-mercaptoethanol, 7 min, 50% loss of activity) [Pseudomonas aeruginosa]; 50 °C (pH 7.4, 0.01% 2-mercaptoethanol, 7 min, complete loss of activity) [Pseudomonas aeruginosa]
Stability: dialysis for 5 days against 0.1 M buffer, pH 7.4, at 4°C, stable [Pseudomonas aeruginosa]
Storage: -20°C, 9.1 M buffer, pH 7.4, 3 weeks, stable [Pseudomonas aeruginosa]

Wilken, D.R.; McMacken, M.L.; Rodriquez, A. Choline and betaine aldehyde oxidation by rat liver mitochondria (1970), Biochim. Biophys. Acta, 216, 305-317.
Organisms: Rattus norvegicus
Substrates and products: betaine aldehyde + NAD+ + H2O -> betaine + NADH
Cofactors: NAD+
Localisation: mitochondrion (the enzyme is approximately equally distributed between the inner membrane and the intermembrane plus matrix fraction)
Source tissue: liver

Wilken, D.R. Estimation of choline and betaine aldehyde dehydrogenase activities in rat liver mitochondria by three independent methods (1970), Anal. Biochem., 36, 323-331.
Organisms: Rattus norvegicus
Substrates and products: betaine aldehyde + NAD+ + H2O -> betaine + NADH
Cofactors: NAD+
Specific activity: assay method
Localisation: mitochondrion
Source tissue: liver

Goldberg, A.M.; McCaman, R.E. Betaine aldehyde dehydrogenase: assay and partial purification (1968), Biochim. Biophys. Acta, 167, 186-189.
Organisms: Rattus norvegicus
Substrates and products: betaine aldehyde + NAD+ + H2O -> betaine + NADH
Cofactors: NAD+
Inhibitors (-): phosphate
KM: 0.26 mM for Betaine aldehyde
Source tissue: liver
pH optimum: 8.6-9
Storage: -20°C, 10% loss of activity after 3 months; -70°C, with repeated freezing and thawing, stable for at least 1 month
Purification: partial

Rothschild, H.A.; Barron, E.S. The oxidation of betaine aldehyde be betaine aldehyde dehydrogenase (1954), J. Biol. Chem., 209, 511-523.
Organisms: Rattus norvegicus
Substrates and products: betaine aldehyde + NAD+ + H2O -> betaine + NADH; betaine aldehyde + NADP+ + H2O -> betaine + NADPH (no activity with NAD+)
Cofactors: NAD+
Activators (+): Cys (activates, optimal concentration: 1 mM)
Inhibitors (-): acetaldehyde; DL-glyceraldehyde; iodoacetamide; iodoacetate; Iodosobenzoate; methyl(bis-beta-chloroethyl)amine; PCMB
KM: 0.11 mM for Betaine aldehyde
Source tissue: brain; heart; kidney; liver; small intestine; spleen
pH optimum: 8.8-9.2
Purification: partial

Horton, A.A.; Barrett, M.C. The subcellular localization of aldehyde dehydrogenase in rat liver (1975), Arch. Biochem. Biophys., 167, 426-436.
Organisms: Rattus norvegicus
Substrates and products: betaine aldehyde + NAD+ + H2O -> betaine + NADH
Cofactors: NAD+
Localisation: cytosol (95% of the activity, 5% of the activity is localized in mitochondria); mitochondrion (5% of the activity in mitochondrial matrix, 95% of the activity in cytosol)
Source tissue: liver

Johansson, K.; El-Ahmad, M.; Ramaswamy, S.; Hjelmqvist, L.; Jornvall, H.; Eklund, H. Structure of betaine aldehyde dehydrogenase at 2.1 ANG resolution (1998), Protein Sci., 7, 2106-2117.
Organisms: Gadus sp.
Substrates and products: betaine aldehyde + NAD+ + H2O -> betaine + NADH
Source tissue: liver

Figueroa-Soto, C.G.; Valenzuela-Soto, E.M. Purification of a heterodimeric betaine aldehyde dehydrogenase from wild amaranth plants subjected to water deficit (2001), Biochem. Biophys. Res. Commun., 285, 1052-1058.
Organisms: Amaranthus sp.
Substrates and products: betaine aldehyde + NAD+ + H2O -> betaine + NADH
Inhibitors (-): no product inhibition
Post-translational modification: no glycosylation
Subunits: dimer (1 * 63000 + 1 * 70000, SDS-PAGE)
Molecular weight: 63000 Da (1 * 63000 + 1 * 70000, SDS-PAGE); 70000 Da (1 * 63000 + 1 * 70000, SDS-PAGE); 125000 Da

Hibino, T.; Meng, Y.L.; Kawamitsu, Y.; Uehara, N.; Matsuda, N.; Tanaka, Y.; Ishikawa, H.; Baba, S.; Takabe, T.; Wada, K.; Ishii, T. Molecular cloning and functional characterization of two kinds of betaine-aldehyde dehydrogenase in betaine-accumulating mangrove Avicennia marina (Forsk.) Vierh (2001), Plant Mol. Biol., 45, 353-363.
Organisms: Avicennia marina, Bruguiera gymnorhiza, Escherichia coli, Rhizophora stylosa, Spinacia oleracea
Substrates and products: betaine aldehyde + NAD+ + H2O -> betaine + NADH [Escherichia coli, Spinacia oleracea, Avicennia marina, Bruguiera gymnorhiza, Rhizophora stylosa]
Cofactors: NAD+ [Escherichia coli, Spinacia oleracea]
Inhibitors (-): Ca2+ (500 mM CaCl2, about 50% loss of activity) [Avicennia marina, Bruguiera gymnorhiza, Rhizophora stylosa]; Ca2+ (10 mM CaCl2, 90% inhibition) [Escherichia coli]
Source tissue: leaf [Spinacia oleracea, Avicennia marina, Bruguiera gymnorhiza, Rhizophora stylosa]
Thermal stability: 45 °C (120 min, about 80% decrease of activity) [Spinacia oleracea]; 50 °C (120 min, about 75% loss of activity) [Avicennia marina, Bruguiera gymnorhiza, Rhizophora stylosa]; 50 °C (120 min, complete inactivation) [Spinacia oleracea]
Cloning: expression in Escherichia coli [Avicennia marina]
Purification: recombinant enzyme [Avicennia marina]

Incharoensakdi, A.; Matsuda, N.; Hibino, T.; Meng, Y.L.; Ishikawa, H.; Hara, A.; Funaguma, T.; Takabe, T.; Takabe, T. Overproduction of spinach betaine aldehyde dehydrogenase in Escherichia coli. Structural and functional properties of wild-type, mutants and E. coli enzymes (2000), Eur. J. Biochem., 267, 7015-7023.
Organisms: Spinacia oleracea
Substrates and products: 4-aminobutyraldehyde + NAD+ + H2O -> 4-aminobutyrate + NADH; betaine aldehyde + NAD+ + H2O -> betaine + NADH
Cofactors: NAD+
KM: 0.003 mM for 4-Aminobutyraldehyde (wild-type enzyme); 0.0098 mM for 4-Aminobutyraldehyde (mutant enzyme E103Q); 0.023 mM for NAD+ (mutant enzyme E103Q, reaction with betaine aldehyde); 0.024 mM for NAD+ (mutant enzyme E103Q, reaction with 4-aminobutyraldehyde); 0.026 mM for NAD+ (wild-type enzyme, reaction with 4-aminopropionaldehyde); 0.037 mM for 4-Aminobutyraldehyde; 0.065 mM for Betaine aldehyde (mutant enzyme E103Q); 0.068 mM for Betaine aldehyde (wild-type enzyme); 0.07716 mM for Betaine aldehyde; 0.07799 mM for NAD+; 0.136 mM for NAD+ (reaction with 4-aminobutyraldehyde)
Variants: E103K (mutant enzyme has no activity with betaine aldehyde and 4-aminobutyraldehyde); E103Q (Km-values for 4-aminobutyraldehyde increases compared to wild-type)
Cloning: of genes encoding five forms of spinach enzyme: full length, mature, mutant E103Q, mutant E103K and chimera; overexpression in Escherichia coli

Guzman-Partida, A.M.; Valenzuela-Soto, E.M. Porcine kidney betaine aldehyde dehydrogenase: purification and properties (1998), Comp. Biochem. Physiol. B, 119, 485-491.
Organisms: Sus scrofa
Substrates and products: acetaldehyde + NAD+ + H2O -> acetate + NADH + H+ (at 20% of the activity with betaine aldehyde); betaine aldehyde + NAD+ + H2O => betaine + NADH; butyraldehyde + NAD+ + H2O -> butyrate + NADH (at 40% of the activity with betaine aldehyde); glyceraldehyde + NAD+ + H2O -> glycerate + NADH (at 30% of the activity with betaine aldehyde)
Metals and ions: Mg2+ (0.2 M, slight activation); Na+ (slight activation up to about 0.3 M)
Activators (+): NH4+ (slight activation up to about 0.3 M); Pro (0.1 M, 35% activation, at high substrate concentrations)
Inhibitors (-): glycine betaine; K+ (1.0 mM, 35% inhibition); Mg2+ (0.4 M, complete inhibition); NaCl (40% inhibition above 0.3 M); NH4+ (above 0.4 M, more than 60% inhibition)
KM: 0.04 mM for NAD+; 0.127 mM for Betaine aldehyde
Source tissue: kidney
Subunits: x * 52000, SDS-PAGE
Molecular weight: 52000 Da (x * 52000, SDS-PAGE); 688000 Da (non-denaturing PAGE)
pH optimum: 9.5
pH stability: 5.5-9.5 (stable)
Storage: -70°C, stable for several months

Munoz-Clares, R.A.; Vojtechova, M.; Mujica-Jimenez, C.; Rodriguez-Sotres, R. Effects of glycerol on the kinetic properties of betaine aldehyde dehydrogenase (1997), Adv. Exp. Med. Biol., 414, 261-268.
Organisms: Amaranthus sp.
Substrates and products: betaine aldehyde + NAD+ + H2O -> betaine + NADH
Inhibitors (-): glycine betaine (product inhibition); NAD+ (glycerol favours substrate inhibition)

Figueroa-Soto, C.G.; Lopez-Cervantes, G.; Valenzuela-Soto, E.M. Immunolocalization of betaine aldehyde dehydrogenase in porcine kidney (1999), Biochem. Biophys. Res. Commun., 258, 732-736.
Organisms: Amaranthus hypochondriacus, Amaranthus palmeri, Pseudomonas aeruginosa, Sus scrofa
Substrates and products: betaine aldehyde + NAD+ + H2O -> betaine + NADH [Sus scrofa, Pseudomonas aeruginosa, Amaranthus hypochondriacus, Amaranthus palmeri]
Cofactors: NAD+ [Pseudomonas aeruginosa]
Metals and ions: high salt tolerance: 50% or more of its maximal activity is preserved at 1.0 M Na+ or K+ [Sus scrofa]
Source tissue: kidney (higher activity in cortex than in medulla. In inner medulla, the enzyme is mainly localized in cells surrounding the tubules) [Sus scrofa]
Subunits: x * 52000, SDS-PAGE [Sus scrofa]
Molecular weight: 52000 Da (x * 52000, SDS-PAGE) [Sus scrofa]

Figueroa-Soto, C.G.; Valenzuela-Soto, E.M. Kinetic study of porcine kidney betaine aldehyde dehydrogenase (2000), Biochem. Biophys. Res. Commun., 269, 596-603.
Organisms: Sus scrofa
Reaction and mechanism: betaine aldehyde + NAD+ + H2O = betaine + NADH + 2 H+ (iso-ordered bi-bi steady state mechanism)
Substrates and products: betaine aldehyde + NAD+ + H2O -> betaine + NADH
Inhibitors (-): AMP (competitive with respect to NAD+ and mixed with betaine aldehyde); Betaine aldehyde (substrate inhibition); choline (competitive against betaine aldehyde and uncompetitive with respect to NAD+); NADH (mixed inhibited against NAD+ and betaine aldehyde)
Ki: 0.0111 mM for choline (versus betaine aldehyde); 0.8705 mM for AMP (versus NAD+)
KM: 0.0445 mM for NAD+; 0.1455 mM for Betaine aldehyde
Source tissue: kidney

Chern, M.K.; Pietruszko, R. Human aldehyde dehydrogenase E3 isozyme is a betaine aldehyde dehydrogenase (1995), Biochem. Biophys. Res. Commun., 213, 561-568.
Organisms: Homo sapiens
Substrates and products: 4-aminobutyraldehyde + NAD+ + H2O -> 4-aminobutyrate + NADH; acetaldehyde + NAD+ + H2O -> acetate + NADH + H+; betaine aldehyde + NAD+ + H2O -> betaine + NADH; propionaldehyde + NAD+ + H2O -> propionate + NADH
pH optimum: 8 (reaction with 4-aminobutyraldehyde); 9.5 (reaction with betaine aldehyde and propionaldehyde)
Purification: aldehyde dehydrogenase E3 isozyme is a betaine aldehyde dehydrogenase

Pietruszko, R.; Chern, M.K. Betaine aldehyde dehydrogenase from rat liver mitochondrial matrix (2001), Chem. Biol. Interact., 130-132, 193-199.
Organisms: Rattus norvegicus
Substrates and products: 4-aminobutyraldehyde + NAD+ + H2O -> 4-aminobutyrate + NADH; 4-trimethylaminobutyraldehyde + NAD+ + H2O -> 3-trimethylaminobutyrate + NADH; acetaldehyde + NAD+ + H2O -> acetate + NADH + H+; betaine aldehyde + NAD+ + H2O -> betaine + NADH; glycolaldehyde + NAD+ + H2O -> glycolate + NADH
Cofactors: NAD+
Inhibitors (-): cimetidine
Ki: 0.033 mM for cimetidine
KM: 0.0014 mM for 4-trimethylaminobutyraldehyde (cytoplasmic enzyme); 0.004 mM for 4-Aminobutyraldehyde (mitochondrial enzyme); 0.014 mM for acetaldehyde (mitochondrial enzyme); 0.024 mM for 4-Aminobutyraldehyde (cytoplasmic enzyme); 0.028 mM for NAD+ (cytoplasmic enzyme); 0.034 mM for NAD+ (mitochondrial enzyme); 0.115 mM for acetaldehyde (cytoplasmic enzyme); 0.118 mM for Betaine aldehyde (mitochondrial enzyme); 0.123 mM for Betaine aldehyde (cytoplasmic enzyme); 0.152 mM for glycolaldehyde (mitochondrial enzyme)
Localisation: cytoplasm (cytoplasmic and mitochondrial enzymes are products of the same gene); mitochondrion (matrix. Cytoplasmic and mitochondrial enzymes are products of the same gene)
Source tissue: liver
Post-translational modification: proteolytic modification (enzyme may be processed in the mitochondria)
Subunits: tetramer (4 * 55000, cytoplasmic enzyme, SDS-PAGE)
Molecular weight: 55000 Da (4 * 55000, cytoplasmic enzyme, SDS-PAGE); 494000 Da (cytoplasmic enzyme)

Valenzuela-Soto, E.M.; Munoz-Clares, R.A. Betaine-aldehyde dehydrogenase from leaves of Amaranthus hypochondriacus L. exhibits an Iso Ordered Bi Bi steady state mechanism (1993), J. Biol. Chem., 268, 23818-23823.
Organisms: Amaranthus hypochondriacus
Reaction and mechanism: betaine aldehyde + NAD+ + H2O = betaine + NADH + 2 H+ (iso-ordered bi-bi steady state mechanism); betaine aldehyde + NAD+ + H2O = betaine + NADH + 2 H+ (NAD+ is the first substrate to bind to the enzyme and NADH is the last product to dissociate from it)
Substrates and products: betaine aldehyde + NAD+ + H2O -> betaine + NADH
Inhibitors (-): AMP (competitive with respect to NAD+ and mixed with betaine aldehyde and uncompetitive with respect to NAD+); choline; glycine betaine (no inhibition up to 10 mM); NADH (mixed inhibitor against NAD+ and betaine aldehyde)
Ki: 0.896 mM for AMP (with respect to NAD+); 4.1 mM for choline (with respect to betaine aldehyde)
KM: 0.0395 mM for NAD+; 0.0561 mM for Betaine aldehyde
Source tissue: leaf

Velasco-Garcia, R.; Mujica-Jimenez, C.; Mendoza-Hernandez, G.; Munoz-Clares, R.A. Rapid purification and properties of betaine aldehyde dehydrogenase from Pseudomonas aeruginosa (1999), J. Bacteriol., 181, 1292-1300.
Organisms: Pseudomonas aeruginosa
Natural substrates and products: betaine aldehyde + NAD+ + H2O => betaine + NADH (enzyme catalyzes the last, irreversible step in the synthesis of the osmoprotectant glycine betaine from choline, also obligatory step in the assimilation of carbon and nitrogen when bacteria are growing in choline or choline precursors)
Substrates and products: 4-aminobutyraldehyde + NAD+ + H2O -> 4-aminobutyrate + NADH (no activity); betaine aldehyde + NAD+ + H2O => betaine + NADH (preferentially uses NADP+ over NAD+); betaine aldehyde + NADP+ + H2O -> betaine + NADPH (preferentially uses NADP+ over NAD+); no activity with 3-dimethylsulfoniopropionaldehyde
Cofactors: NAD+; NADP+ (preferentially uses NADP+ over NAD+)
Inhibitors (-): Betaine aldehyde
Ki: 4.6 mM for Betaine aldehyde
Specific activity: 146.3 µmol/min/mg
Subunits: dimer (2 * 61000, SDS-PAGE)
Molecular weight: 61000 Da (2 * 61000, SDS-PAGE); 139000 Da (gel filtration)
pH optimum: 8 (Tris-HCl buffer)
pH range: 7-9.5 (pH 7.0: about 50% of maximal activity, pH 9.5: about 75% of maximal activity)
Thermal stability: 40 °C (loss of activity, activity is regained, when the heated enzyme is cooled to 30°C or lower)
Stability: at the optimum pH of 8.0 the enzyme is inactivated by dilution, it is stable at pH 6.5 even at very low concentrations
Purification: rapid purification

Vojtechova, M.; Rodriguez-Sotres, R.; Valenzuela-Soto, E.M.; Munoz-Clares, R.A. Substrate inhibition by betaine aldehyde of betaine aldehyde dehydrogenase from leaves of Amaranthus hypochondriacus L (1997), Biochim. Biophys. Acta, 1341, 49-57.
Organisms: Amaranthus hypochondriacus
Reaction and mechanism: betaine aldehyde + NAD+ + H2O = betaine + NADH + 2 H+ (iso random steady state mechanism)
Substrates and products: betaine aldehyde + NAD+ + H2O -> betaine + NADH
Inhibitors (-): Betaine aldehyde (0.5 mM, non-competitive inhibitor against NAD+)
Source tissue: leaf